microRNA: mmu-miR-3071-5p
Species: Mus musculus
Database: miRTarBase
Content: experimentally tested microRNA to target interactions; genes are those of the organism named

Weak evidence from HITS-CLIP, PMID 19536157 (2):
Shisa6, Trim44

Weak evidence from HITS-CLIP, PMID 21258322 (27):
Alox12, Als2cl, Bcas2, Chic1, Ecd, Emx2, Gpi1, Homer2, Loxl2, Lsm11, Magt1, Mettl25b, Mob1b, Mtfmt, Nat8f3, Ncbp3, Nkain3, Ociad2, Rnf168, Rps6ka4, Scaf11, Sfn, Slc7a14, Spock2, Tmod3,
Trim43b, Ttc9c

Weak evidence from HITS-CLIP, PMID 23142080 (2):
Frem3, Lrrc3

Weak evidence from HITS-CLIP, PMID 23597149 (2):
- Slc8a1 (solute carrier family 8 (sodium/calcium exchanger), member 1)
- Rab11fip1 (RAB11 family interacting protein 1 (class I))

Weak evidence from HITS-CLIP, PMID 25083871 (14):
Bcl2l11 Cacna1g Ccser1 Elavl2 Gpr4 Nhsl1 Pkib Ranbp10 Rpl7l1 Trps1 Tyw1 Ubp1 Ybey Zfand5
